Transcription factor: IKZF1 (IKAROS family zinc finger 1)
Species: Homo sapiens
Database: HTRIdb
Content: experimentally verified transcription factor binding to human genes, grouped by technique and paper

Chromatin Immunoprecipitation, PMID 17383641 (1):
IKZF3
